Regulon: SO3393 regulon
Organism: Shewanella woodyi ATCC 51908
Source: RegPrecise 3
Regulator type: Transcription factor
Regulation mode: repressor
Size: 2 genes in 2 operons
Method: comparative genomics reconstruction; positions are relative to the first gene's start codon
Biological process: Drug resistance
Regulator family: TetR
Regulator locus tag: Swoo_4056
Regulog: SO3393 - Shewanellaceae

Regulated operons:
- SO3392. Sites: TTTTGAATGTTTGTTCAAAA at -84 (score 5.5); ACTTGAATGATCGTTCAAAT at -60 (score 5); TCTTGAATGAACATTCAAGA at -33 (score 7). Genes: SO3392 (Swoo_4055): NADH-dependent flavin oxidoreductase, Oye family.
- SO3393. Sites: TCTTGAATGTTCATTCAAGA at -113 (score 7); ATTTGAACGATCATTCAAGT at -86 (score 5); TTTTGAACAAACATTCAAAA at -62 (score 5.5). Genes: SO3393 (Swoo_4056): Transcriptional regulator, TetR family.
